Imidazolone acetate (cpd03055) in ModelSEED biochemistry

formula C5H5N2O3, charge -1, mass 141.0; SMILES O=C([O-])Cc1[nH]cnc1O; InChIKey YHUKSLQXRSAEOH-UHFFFAOYSA-M

Synonyms: (5-Hydroxyimidazole)-4-acetate; (5-hydroxy-1H-imidazol-4-yl)acetate; (5-hydroxyimidazole)-4-acetate; 4-Imidazolone-5-acetate; 5-Hydroxy-4-imidazoleacetate; 5-hydroxy-4-imidazoleacetate; 5-hydroxyimidazole-4-acetate

KEGG C05133; MetaCyc 5-HYDROXY-4-IMIDAZOLEACETATE; ChEBI 58565

Formed in:
- NADH + O2 + 4-Imidazoleacetate => H2O + NAD + Imidazolone acetate (rxn02854, EC 1.14.13.5)
- Imidazolone acetate [inside] <=> Imidazolone acetate [outside] (rxn31989)
Consumed in:
- H2O + Imidazolone acetate => N-Formimino-L-aspartate (rxn02942, EC 3.5.2.-)